MED7 (SGD:S000005495)
Organism: Saccharomyces cerevisiae S288C
Type: Gene Ontology causal activity model

Annotated activities:
- MED7 acts in negative regulation of transcription by RNA polymerase II [mutant phenotype: PMID 16452140]
- MED7 acts in positive regulation of transcription by RNA polymerase II [mutant phenotype: PMID 16452140]
Other statements:
- MED7 (part of core mediator complex) [direct assay: PMID 9891034]